Elapegademase (USAN/INN)
KEGG drug D11017
Also called: Elapegademase (genetical recombination) (JAN); Elapegademase-lvlr; Revcovi (TN)

Properties:
- Type: Peptide Enzyme replacement therapy product
- Sequence: AQTPAFNKPK VELHVHLDGA IKPETILYYG RKRGIALPAD TPEELQNIIG MDKPLSLPEF LAKFDYYMPA IAGSREAVKR IAYEFVEMKA KDGVVYVEVR YSPHLLANSK VEPIPWNQAE GDLTPDEVVS LVNQGLQEGE RDFGVKVRSI LCCMRHQPSW SSEVVELCKK YREQTVVAID LAGDETIEGS SLFPGHVKAY AEAVKSGVHR TVHAGEVGSA NVVKEAVDTL KTERLGHGYH TLEDTTLYNR LRQENMHFEV CPWSSYLTGA WKPDTEHPVV RFKNDQVNYS LNTDDPLIFK STLDTDYQMT KNEMGFTEEE FKRLNINAAK SSFLPEDEKK ELLDLLYKAY GMPSPA

Efficacy:
- Enzyme replacement (adenosine deaminase)

Diseases:
- Adenosine deaminase severe combined immune deficiency

Targets:
- ADA* [HSA_VAR:100v1]

Pathways of the targets:
- Purine metabolism (hsa00230)
- Primary immunodeficiency (hsa05340)

Interactions:
- Drug interaction

Classification:
- Anatomical Therapeutic Chemical (ATC) classification > L ANTINEOPLASTIC AND IMMUNOMODULATING AGENTS > L03 IMMUNOSTIMULANTS > L03A IMMUNOSTIMULANTS > L03AX Other immunostimulants > L03AX21 Elapegademase
- USP drug classification > Genetic, Enzyme, or Protein Disorder: Replacement, Modifiers, Treatment > Elapegademase
- Therapeutic category of drugs in Japan > 3  Agents affecting metabolism > 39  Other agents affecting metabolism > 395  Enzyme preparations > 3959  Others
- Target-based classification of drugs > Enzymes > Hydrolases (EC3) > Adenosine deaminase > ADA* [HSA_VAR:100v1]
- New drug approvals in the USA [br08319.html] > New molecular entities and new therapeutic biological products
- New drug approvals in Japan [br08318.html] > Drugs with new active ingredients
- New drug approvals in the USA, Europe and Japan [br08328.html] > Approval dates by FDA, EMA and PMDA
- Pharmacogenomic biomarkers [br08341.html] > Germline mutations in genetic disorder treatments

Comment:
- Therapeutic category: 3959
- ATC code: L03AX21
- Product: D11017<JP/US>

Cross-references:
- CAS: 1709806-75-6
- PubChem: 348350489
